# DENND4C
Organism: Homo sapiens
Identifier: Q5VZ89
Protein name: DENN domain-containing protein 4C

Regulation collected from pathway and interaction resources:
- Signalling regulators without a cited paper, each acts on DENND4C: MAPK1 [iPTMnet]
- AR (Androgen receptor) regulates transcription of DENND4C [HTRIdb; PMID 20610535]

Intercellular roles and location: intracellular, plasma membrane, transmembrane